A drug group

Class
- Antibacterial
- DG01710  beta-Lactam antibiotic
- DG01714  Cephalosporin skeleton group

This drug group is Cephem.
KEGG drug group DG01488
Also called: Cephalosporin

Members
- Cephalexin
- D00263  Cefalexin (JP19)  <JP>
- D00906  Cephalexin (USP)  <US>
- D03438  Cephalexin hydrochloride (USP)
- D01075  Cephaloridine (USAN); Cefaloridine (JAN/INN)
- Cefalotin
- D07635  Cefalotin (BAN)
- D00907  Cephalothin sodium (USP); Cefalotin sodium (JP19)  <JP>
- Cefazolin
- D02299  Cefazolin (USP)
- D00905  Cefazolin sodium (JP19/USP)  <JP/US>
- D02226  Cefazolin sodium hydrate (JP19)  <JP>
- Cefadroxil
- D00257  Cefadroxil (JAN)
- D02353  Cefadroxil (USP)  <US>
- D07237  Cefazedone (INN)
- Cefatrizine
- D02406  Cefatrizine (USAN)
- D02711  Propylene glycolate cefatrizine (JP19)
- cephapirin
- D07636  Cefapirin (BAN)
- D00908  Cephapirin sodium (USP); Cefapirin sodium (JAN)
- D07637  Cephapirin benzathine (USP)
- D00264  Cephradine (USP); Cefradine (JAN/INN)
- Cefacetrile
- D07629  Cefacetrile (INN)
- D01262  Cephacetrile sodium (USAN); Cefacetrile sodium (JAN)
- Cefroxadine
- D01528  Cefroxadine (USAN)
- D05026  Cefroxadine hydrate (JP19)  <JP>
- Ceftezole
- D07656  Ceftezole (INN)
- D01517  Ceftezole sodium (JAN)
- Cefoxitin
- D02345  Cefoxitin (USAN/INN)
- D00913  Cefoxitin sodium (JAN/USP)  <US>
- Cefuroxime
- D00262  Cefuroxime (USAN/INN)
- D00914  Cefuroxime axetil (JP19/USP/INN)  <JP/US>
- D00915  Cefuroxime sodium (JAN/USP)  <US>
- D03431  Cefuroxime pivoxetil (USAN)
- Cefamandole
- D02344  Cefamandole (USAN/INN)
- D00909  Cefamandole nafate (USP)
- D02191  Cefamandole sodium (JAN)
- Cefaclor
- D00256  Cefaclor (JP19)  <JP>
- D02352  Cefaclor (USP)  <US>
- Cefotetan
- D00260  Cefotetan (JP19/USP/INN)
- D02228  Cefotetan disodium (USP); Cefotetan sodium (JAN)  <US>
- Cefonicid
- D07644  Cefonicid (INN)
- D00912  Cefonicid sodium (USP)
- D03426  Cefonicid monosodium (USAN)
- Cefotiam
- D07648  Cefotiam (INN)
- D01415  Cefotiam hexetil hydrochloride (JP19)
- D01819  Cefotiam hydrochloride (JP19/USP)  <JP>
- Cefmetazole
- D00910  Cefmetazole (USP/INN)
- D00911  Cefmetazole sodium (JP19/USP)  <JP>
- Cefprozil
- D07651  Cefprozil (INN)
- D00261  Cefprozil (USP)  <US>
- D00259  Ceforanide (USP/INN)
- Cefminox
- D07642  Cefminox (INN)
- D01909  Cefminox sodium hydrate (JP19)  <JP>
- Cefbuperazone
- D03423  Cefbuperazone (USAN/INN)
- D01736  Cefbuperazone sodium (JP19)
- Cefotaxime
- D07647  Cefotaxime (INN)
- D00919  Cefotaxime sodium (JP19/USP)  <JP/US>
- Ceftazidime
- D07654  Ceftazidime (INN)
- D00921  Ceftazidime (USP); Ceftazidime hydrate (JP19)  <JP/US>
- Cefsulodin
- D07653  Cefsulodin (INN)
- D02005  Cefsulodin sodium (JP19/USAN)
- Ceftriaxone
- D07659  Ceftriaxone (INN)
- D00924  Ceftriaxone sodium (USP); Ceftriaxone sodium hydrate (JP19)  <JP/US>
- Cefmenoxime
- D07641  Cefmenoxime (INN)
- D01739  Cefmenoxime hydrochloride (JP19/USP)  <JP>
- Ceftizoxime
- D07658  Ceftizoxime (INN)
- D00923  Ceftizoxime sodium (JP19/USP)  <JP>
- D09793  Ceftizoxime alapivoxil hydrochloride (JAN)
- Cefixime
- D00258  Cefixime (INN)
- D07640  Cefixime (USP); Cefixime hydrate (JP19)  <JP/US>
- Cefodizime
- D07643  Cefodizime (INN)
- D01863  Cefodizime sodium (JP19)
- Cefetamet
- D03424  Cefetamet (USAN/INN)
- D01629  Cefetamet pivoxil hydrochloride (JAN)
- Cefpiramide
- D03428  Cefpiramide (USP/INN)
- D01904  Cefpiramide sodium (JP19/USAN)
- Cefoperazone
- D07645  Cefoperazone (INN)
- D00918  Cefoperazone sodium (JP19/USP)
- Cefpodoxime
- D07650  Cefpodoxime (INN)
- D00920  Cefpodoxime proxetil (JP19/USP)  <JP/US>
- Ceftibuten
- D00922  Ceftibuten (USAN/INN)
- D02121  Ceftibuten hydrate (JP19)
- Cefdinir
- D00917  Cefdinir (JP19/USP/INN)  <JP/US>
- D11571  Cefdinir monohydrate  <US>
- Cefditoren
- D07639  Cefditoren (INN)
- D01628  Cefditoren pivoxil (JP19/USAN)  <JP>
- Cefcapene
- D07638  Cefcapene (INN)
- D01680  Cefcapene pivoxil hydrochloride hydrate (JP19)  <JP>
- Cefteram
- D07655  Cefteram (INN)
- D01686  Cefteram pivoxil (JP19)  <JP>
- Cefepime
- D02376  Cefepime (USAN/INN)
- D01157  Cefepime hydrochloride (USP); Cefepime dihydrochloride hydrate (JP19)  <JP/US>
- Cefpirome
- D07649  Cefpirome (INN)
- D01401  Cefpirome sulfate (JP19/USAN)
- Cefozopran
- D01052  Cefozopran (INN)
- D02233  Cefozopran hydrochloride (JP19)  <JP>
- Ceftobiprole
- D08885  Ceftobiprole (USAN/INN)
- D08886  Ceftobiprole medocaril sodium (USAN)  <US>
- D08884  Ceftaroline fosamil (USAN/INN)  <US>
- Cefiderocol
- D11302  Cefiderocol (USAN)
- D11013  Cefiderocol sulfate tosylate (USAN); Cefiderocol tosilate sulfate hydrate (JAN)  <JP/US>
- Cefaloglycin
- D01949  Cefaloglycin (JAN)
- D03439  Cephaloglycin (USAN)
- Cefoselis
- D07646  Cefoselis (INN)
- D02232  Cefoselis sulfate (JAN)
- Cefpimizole
- D03427  Cefpimizole (USAN/INN)
- D01568  Cefpimizole sodium (JAN/USAN)
- Ceftolozane
- D10097  Ceftolozane (USAN)
- D10098  Ceftolozane sulfate (JAN/USAN)
- Cefuzonam
- D03432  Cefuzonam (INN)
- D01687  Cefuzonam sodium (JAN)
- Cefquinome
- D07652  Cefquinome (INN)
- D03429  Cefquinome sulfate (USAN)
- Ceftiofur
- D07657  Ceftiofur (INN)
- D01682  Ceftiofur sodium (JAN/USAN)
- D03430  Ceftiofur hydrochloride (USAN)
- D01054  Cefluprenam (JAN/INN)
- D01681  Cefovecin sodium (JAN/USAN)
- D01961  Cefmatilen hydrochloride hydrate (JAN)
- D03421  Cefaparole (USAN)
- D03422  Cefazaflur sodium (USAN)
- D03425  Cefetecol (USAN)
- D07634  Cefalonium (BAN)
